Curated chemical-gene interactions, Comparative Toxicogenomics Database
Organism: Gallus gallus

The compound affects the expression of protein:
- IFNG, IL10, IL12B, IL1B, IL1R1, IL2, IL4, IL6 (PMID 25542652)

The compound affects the expression of mRNA:
- IFNG, IL10, IL12B, IL1R1, IL2, IL4, IL6 (PMID 25542652)

The compound results in increased expression of mRNA:
- CLDN5, HMOX1, TLR4, XDH (PMID 23922676)

The compound results in decreased expression of mRNA:
- HIF1A, HMOX1 (PMID 23922676)

Interactions in context:
- [fumonisin B1 co-treated with HT-2 toxin co-treated with T-2 Toxin co-treated with the compound co-treated with 3-acetyldeoxynivalenol co-treated with 15-acetyldeoxynivalenol] affects the expression of AHR1A mRNA (PMID 38092155)
- [fumonisin B1 co-treated with HT-2 toxin co-treated with T-2 Toxin co-treated with the compound co-treated with 3-acetyldeoxynivalenol co-treated with 15-acetyldeoxynivalenol] affects the expression of AHRR mRNA (PMID 38092155)
- [Clay analog co-treated with the compound] results in increased expression of CLDN1 mRNA (PMID 23922676)
- [Clay analog co-treated with the compound] results in increased expression of CLDN5 mRNA (PMID 23922676)
- [fumonisin B1 co-treated with HT-2 toxin co-treated with T-2 Toxin co-treated with the compound co-treated with 3-acetyldeoxynivalenol co-treated with 15-acetyldeoxynivalenol] affects the expression of CYP1A2 mRNA (PMID 38092155)
- [fumonisin B1 co-treated with HT-2 toxin co-treated with T-2 Toxin co-treated with the compound co-treated with 3-acetyldeoxynivalenol co-treated with 15-acetyldeoxynivalenol] results in increased expression of GPX3 mRNA (PMID 38092155)
- [fumonisin B1 co-treated with HT-2 toxin co-treated with T-2 Toxin co-treated with the compound co-treated with 3-acetyldeoxynivalenol co-treated with 15-acetyldeoxynivalenol] results in increased expression of GPX4 mRNA (PMID 38092155)
- [fumonisin B1 co-treated with HT-2 toxin co-treated with T-2 Toxin co-treated with the compound co-treated with 3-acetyldeoxynivalenol co-treated with 15-acetyldeoxynivalenol] results in increased expression of GSR mRNA (PMID 38092155)
- [fumonisin B1 co-treated with HT-2 toxin co-treated with T-2 Toxin co-treated with the compound co-treated with 3-acetyldeoxynivalenol co-treated with 15-acetyldeoxynivalenol] results in increased expression of GSS mRNA (PMID 38092155)
- [Clay analog co-treated with the compound] results in decreased expression of HIF1A mRNA (PMID 23922676)
- [Clay analog co-treated with the compound] results in decreased expression of HMOX1 mRNA (PMID 23922676)
- [fumonisin B1 co-treated with HT-2 toxin co-treated with T-2 Toxin co-treated with the compound co-treated with 3-acetyldeoxynivalenol co-treated with 15-acetyldeoxynivalenol] affects the expression of HSP90AA1 mRNA (PMID 38092155)
- [fumonisin B1 co-treated with HT-2 toxin co-treated with T-2 Toxin co-treated with the compound co-treated with 3-acetyldeoxynivalenol co-treated with 15-acetyldeoxynivalenol] affects the expression of KEAP1 mRNA (PMID 38092155)
- [fumonisin B1 co-treated with HT-2 toxin co-treated with T-2 Toxin co-treated with the compound co-treated with 3-acetyldeoxynivalenol co-treated with 15-acetyldeoxynivalenol] affects the expression of NFE2L2 mRNA (PMID 38092155)
- [fumonisin B1 co-treated with HT-2 toxin co-treated with T-2 Toxin co-treated with the compound co-treated with 3-acetyldeoxynivalenol co-treated with 15-acetyldeoxynivalenol] affects the expression of NFKB1 mRNA (PMID 38092155)
- the compound inhibits the reaction [Triiodothyronine results in increased expression of THRA mRNA] (PMID 30716354)
- [Clay analog co-treated with the compound] results in increased expression of TJP1 mRNA (PMID 23922676)
- [Clay analog co-treated with the compound] results in increased expression of TJP2 mRNA (PMID 23922676)

Compound: deoxynivalenol (MeSH C007262)
